Cytosol;Microtubules;Primary cilium
Organism: Homo sapiens
Source: HPA subcellular, main location

Members (3):
1. CCDC40, NALCN, NYAP2